ENOSF1 (enolase superfamily member 1)
Signalling relations curated in SPIKE. Organism: Homo sapiens.

Interacts with: PRSS23 (Y2H) [PMID 16169070]